Rpl5 (MGI:MGI:102854)
GO-CAM causal activity model. Organism: Mus musculus.

Annotated activities:
- Rpl5 has protein binding; input Npm1 [physical interaction: PMID 16648475]
Other statements:
- Rpl5 (part of ribonucleoprotein complex) [sequence orthology: PMID 18809582]